Automatic matches of the figure's words to Homo sapiens gene names (unchecked): RHO, MST1, SRC

Caption: Signal transduction network of Hippo pathway. Cells respond to mechanical forces, cell polarity, and adhesion signals by adjusting their tensional state and actin dynamics to regulate the activity of Hippo pathway components. When a cell adheres to a larger area or grows on a harder ECM, causes the activation of integrin signaling, and promotes the assembly of FAK/Src complex, which inactivate LATS1/2 and facilitate the polymerization of F-actin cytoskeleton via Rho-GTPases, F-actin then induces the dephosphorylation and guides the nuclear translocation of YAP/TAZ. GPCR signaling responds to a variety of activators (energy, proteins, lipids, sugars), and performs the same function by acting on RHO-GTPases. Hypo-phosphorylated YAP and TAZ accumulate in the nucleus where they can bind to various TFs, most notably the TEAD family, to direct gene expression changes that control a range of biological events. Pointed and blunt arrowheads indicate activating and inhibitory interactions, respectively. FAK, Focal adhesion kinase; GPCRs, G-protein-coupled receptors; LATS, Large tumor suppressor; MST, Mammalian sterile 20 like; Src, steroid receptor coactivator; TEAD, TEA domain protein; TFs, transcription factors; YAP/TAZ, yes-associated protein/transcriptional coactivator with PDZ-binding motif.
Paper: The Hippo Pathway: A Master Regulatory Network Important in Cancer. Qiuping Liu, et al. Cells. 2021 Jun;10(6):1416. PMC8226666, F1
Pathway figure: Hippo Pathway: A Master Regulatory Network Important in Cancer
